PHC2 (polyhomeotic homolog 2)
Homo sapiens, CollecTRI2

Regulator class: candidate transcription cofactor
Content: signed links from curated resources and from text mining of abstracts (ExTRI2); counts in brackets are statements of an increase or a decrease

Activated targets (1):
- FOS (Fos proto-oncogene, AP-1 transcription factor subunit): ExTRI2; PMID 10544264

Repressed targets (1):
- VCAM1 (vascular cell adhesion molecule 1): ExTRI2 (0 up, 3 down); PMID 31375680
